MNXR106045: Resistance-Nodulation-Cell Division (RND)

Reaction: hydrogencarbonate (MNXM1094693) [side 1] + glycoursodeoxycholate (MNXM162410) [side 2] + glutathione (MNXM490899) [side 1] = hydrogencarbonate (MNXM1094693) [side 2] + glycoursodeoxycholate (MNXM162410) [side 1] + glutathione (MNXM490899) [side 2]
Mass and charge balanced. Transport between compartments.
Compounds:
- hydrogencarbonate (MNXM1094693; chebi:17544), CHO3, charge -1, SMILES [H]OC(=O)[O-]
- glycoursodeoxycholate (MNXM162410; chebi:132030), C26H42NO5, charge -1, SMILES C[C@H](CCC(=O)NCC(=O)[O-])[C@H]1CC[C@H]2[C@@H]3[C@@H](O)C[C@@H]4C[C@H](O)CC[C@]4(C)[C@H]3CC[C@]12C
- glutathione (MNXM490899; chebi:57925), C10H16N3O6S, charge -1, SMILES [NH3+][C@@H](CCC(=O)N[C@@H](CS)C(=O)NCC(=O)[O-])C(=O)[O-]
EC numbers: 2.A.60.1.14

The same reaction in each source database:
- BiGG r2148 (Resistance-Nodulation-Cell Division (RND)): Reduced glutathione [extracellular] + Bicarbonate [extracellular] + Glycoursodeoxycholate [cytosol] = Reduced glutathione [cytosol] + Bicarbonate [cytosol] + Glycoursodeoxycholate [extracellular]
